Type: protein
Organism: Homo sapiens

Curated causal relations that act on it:
1. CRK (Adapter molecule crk) up-regulates [this protein] by binding.
  Evidence (PMID 7806500; Homo sapiens): The endogenous c3g could be coprecipitated with crk from cell lysates of cells expressing high levels of c-crk or v-crk, suggesting high binding affinity and a possible interaction in vivo.
2. HCK (Tyrosine-protein kinase HCK) up-regulates [this protein] by phosphorylation at Tyr504 (APIPSVPyAPFAAIL).
  Evidence (PMID 24396067; Homo sapiens): We also showed that ctla-4 receptor signaling mediates tyrosine phosphorylation in the c3g protein, and that this is required for augmented activation of rap1 and increased adhesion mediated by leukocyte function-associated antigen type 1 (lfa-1). ctla-4 signaling leads to phosphorylation of c3g tyrosine 504. the src family member hck phosphorylates c3g downstream of ctla-4.
3. SRC (Proto-oncogene tyrosine-protein kinase Src) up-regulates [this protein] by phosphorylation at Tyr504 (APIPSVPyAPFAAIL).
  Evidence (PMID 15320955; Homo sapiens): C3g is activated upon phosphorylation at tyrosine 504 c3g is phosphorylated in vivo on y504 upon coexpression with src or hck, two members of the src family tyrosine kinases.
4. ABL1 (Tyrosine-protein kinase ABL1) acts, with unknown effect, on [this protein] by phosphorylation at Tyr504 (APIPSVPyAPFAAIL).
  Evidence (PMID 20581864; Homo sapiens): Activation of endogenous c-abl by oxidative stress was associated with phosphorylation of cellular c3g on y504. Inhibition of c3g expression and function using rnai or dominant-negative approaches inhibited c-abl-mediated cell death.

Regulated entity: RAPGEF1
Identifier: Q13905
Protein name: Rap guanine nucleotide exchange factor 1